GosR regulon
Bifidobacterium longum NCC2705, RegPrecise 3

Biological process: Galactooligosaccharide utilization; Galactan utilization
Effector: Galactobiose
Regulator family: LacI
Regulator locus tag: BL0258
Regulog: GosR - Bifidobacteriaceae
Regulator type: Transcription factor
Size: 2 genes in 2 operons
Method: comparative genomics reconstruction; positions are relative to the first gene's start codon

Regulated operons:
- gosB. Sites: TTGGTACACAGGTGTATCAT at -281 (score 6.3); TTGGTACACGGGTGTACCAA at -253 (score 6.1). Genes: gosB (BL0262): Putative galactooligosaccharide ABC transporter, substrate-binding component.
- galA. Sites: TTGATACACCGGTTGACCAA at -147 (score 5.8); GTGGTACACAGCTGTACCGC at -97 (score 5). Genes: galA (BL0257): Arabinogalactan endo-beta-1,4-galactanase (EC 3.2.1.89).
